Relations of Homo sapiens MIR1244-2 in Comparative Toxicogenomics Database, through Pathway Commons

MIR1244-2 is affected by bisphenol A [PMID 30903817, 33670352]; methylparaben [PMID 31745603].